Ligand: bulaquine
Type: synthetic organic

Targets:
-  (plasmodium cynomolgi; P. cynomolgi infected primary rhesus hepatocyte assay, >90% inhibition of hypnozoites at 10µM; PMID 24366744)
-  (plasmodium cynomolgi; P. cynomolgi infected primary rhesus hepatocyte assay, >90% inhibition of schizonts at 10µM; PMID 24366744)